B9D2: pathway-derived functional interactions
Reactome functional interaction network. Organism: Homo sapiens.

- B9D2 acts on [catalysis] RAB8A.
- B9D2 is acted on by [activation] SEPTIN2.
- B9D2 is acted on by [catalysis, same complex, shared input] CDK1, PLK1.
- B9D2 is acted on by [catalysis] CCNB1, CCNB2, ESPL1.
- B9D2 is functionally linked, without direction, to [same complex, same reaction, shared input] CDC42, DIAPH2.
- B9D2 is functionally linked, without direction, to [same complex, shared input] ACTR1A, AHCTF1, AKAP9, ALMS1, AURKB, BIRC5, BUB1, BUB1B, BUB3, C2CD3, CDC20, CDCA5, CDCA8, CDK5RAP2, CENPA, CENPC, CENPE, CENPF, CENPH, CENPI, CENPK, CENPL, CENPM, CENPN, CENPO, CENPP, CENPQ, CENPS, CENPT, CENPU, CEP131, CEP135, CEP152, CEP162, CEP164, CEP192, CEP250, CEP290, CEP41, CEP43, CEP57, CEP63, CEP70, CEP72, CEP76, CEP78, CEP83, CEP89, CETN2, CKAP5, CLASP1, CLASP2, CLIP1, CNTRL, CPAP, CSNK1D, CSNK1E, DCTN1, DCTN2, DCTN3, DSN1, DYNC1H1, DYNC1I1, DYNC1I2, DYNC1LI1, DYNC1LI2, DYNLL1, DYNLL2, EML4, ERCC6L, FBF1, HAUS1, HAUS2, HAUS3, HAUS4, HAUS5, HAUS6, HAUS7, HAUS8, HSP90AA1, INCENP, IQCB1, ITGB3BP, KIF18A, KIF24, KIF2A, KIF2B, KIF2C, KNL1, KNTC1, MAD1L1, MAD2L1, MAPRE1, MARK4, MIS12, NDC80, NDE1, NDEL1, NEDD1, NEK2, NINL, NPHP1, NPHP4, NSL1, NUDC, NUF2, NUP107, NUP133, NUP160, NUP37, NUP43, NUP85, NUP98, ODF2, OFD1, PAFAH1B1, PCM1, PCNT, PDS5A, PDS5B, PLK4, PMF1, PPP1CC, PPP2R1A, PRKACA, PRKAR2B, RAB11A, RAB3IP, RAD21, RANBP2, RANGAP1, RCC2, RPGRIP1L, RPS27, SCLT1, SDCCAG8, SEC13, SEH1L, SFI1, SGO1, SGO2, SKA1, SKA2, SMC1A, SMC3, SPC24, SPC25, SPDL1, SSNA1, STAG1.
- B9D2 is functionally linked, without direction, to [same complex, shared input] STAG2, TAOK1, TTBK2, TUBA1A, TUBA4A, TUBB, TUBB4A, TUBB4B, TUBG1, WAPL, XPO1, YWHAE, YWHAG, ZW10, ZWILCH, ZWINT.
- B9D2 is functionally linked, without direction, to [same complex] AHI1, B9D1, CC2D2A, MKS1, TCTN1, TCTN2, TCTN3, TMEM216, TMEM67.